Pathway figure: Mathematical Model of CR3/TLR2 Crosstalk in the Context of Francisella tularensis Infection
Paper: A Mathematical Model of CR3/TLR2 Crosstalk in the Context of Francisella tularensis Infection. Rachel Leander, et al. PLoS Comput Biol. 2012 Nov;8(11):e1002757. PMC3486853, F1

Caption: Rac and Ras cooperate to activate Raf which leads to ERK activation, while Rac stimulates the PI3K/Akt pathway which antagonizes ERK by inhibiting Raf. The lipid product of PI3K, PIP3, also recruits positive (Vav) and negative (GAP) regulators of Ras and Rac to the immunological synapse. (Red arrows denote inhibition, black arrows denote stimulation.)
